CFD: innate immunity interactions
Curated in InnateDB. Organism: Homo sapiens.

- CEBPD interacts with CFD (physical association; CFD dna). chromatin immunoprecipitation assay, epithelial cell, embryonic kidney cell line, PMID 25889814